MNXR171612: reaction in the MetaNetX namespace

Reaction: reduced [NADPH--hemoprotein reductase] (MNXM1090405) + kaempferol (MNXM1672) + O2 (MNXM735438) = oxidized [NADPH--hemoprotein reductase] (MNXM1090406) + quercetin (MNXM620) + H2O (WATER)
Not balanced or not checked.
Compounds:
- reduced [NADPH--hemoprotein reductase] (MNXM1090405; rheaG:11964)
- kaempferol (MNXM1672; chebi:58573), C15H9O6, charge -1, SMILES O=C1C([O-])=C(C2=CC=C(O)C=C2)OC2=C1C(O)=CC(O)=C2
- O2 (MNXM735438; chebi:15379), O2, charge 0, SMILES O=O
- oxidized [NADPH--hemoprotein reductase] (MNXM1090406; rheaG:11965)
- quercetin (MNXM620; chebi:57694), C15H9O7, charge -1, SMILES O=C1C(O)=C(C2=CC(O)=C(O)C=C2)OC2=C1C(O)=CC([O-])=C2
- H2O (WATER; mnx:WATER), H2O, charge 0, SMILES [H]O[H]

The same reaction in each source database:
- Rhea 61124: kaempferol + reduced [NADPH--hemoprotein reductase] + O2 = quercetin + oxidized [NADPH--hemoprotein reductase] + H2O + H(+)
